Category: Heparin-binding growth factors
Organism: Homo sapiens
Source: UniProt family, family

Members (22):
- FGF1, FGF10, FGF11, FGF12, FGF13, FGF14, FGF16, FGF17, FGF18, FGF19, FGF2, FGF20, FGF21, FGF22, FGF23, FGF3, FGF4, FGF5, FGF6, FGF7, FGF8, FGF9